N-acetylneuraminate 4-O-acetyltransferase
EC 2.3.1.44
Class: Transferases > Acyltransferases > Transferring groups other than aminoacyl groups
Systematic name: acetyl-CoA:N-acetylneuraminate 4-O-acetyltransferase
Also called: sialate O-acetyltransferase

## Reaction
acetyl-CoA + N-acetylneuraminate = CoA + N-acetyl-4-O-acetylneuraminate

## Reactions in KEGG
Acetyl-CoA + N-Acetylneuraminate <=> CoA + N-Acetyl-4-O-acetylneuraminate (R01806)

## Substrates
acetyl-CoA; N-acetylneuraminate

## Products
CoA; N-acetyl-4-O-acetylneuraminate

## Comment
Both free and glycosidically bound N-acetyl- and N-glycolyl- neuraminates can act as O-acetyl acceptors.

## History
EC 2.3.1.44 created 1972

## References
Schauer R. [Biosynthesis of N-acetyl-O-acetylneuraminic acids. I. Incorporation of (14C) acetate into sections of the submaxillary salivary gland of ox and horse] Hoppe Seylers Z Physiol Chem 351:595-602 (1970) PMID:5446640
Schauer R. [Biosynthesis of N-acetyl-O-acetylneuraminic acids. II. Substrate and intracellular localization of bovine acetyl-coenzyme A: N-acetylneuraminate-7- and 8-O-acetyltransferase] Hoppe Seylers Z Physiol Chem 351:749-58 (1970) PMID:5425947
